6alpha-hydroxy-28-nortyphasterol (cpd39723) in ModelSEED biochemistry

formula C27H48O4, charge 0; SMILES CC(C)C[C@@H](O)[C@H](O)[C@@H](C)[C@H]1CC[C@H]2[C@@H]3C[C@H](O)[C@H]4C[C@H](O)CC[C@]4(C)[C@H]3CC[C@]12C; InChIKey ZZAPBLBSABULBK-TVXOAMHSSA-N

ChEBI 188993

Formed in:
- O2 + 6-deoxo-28-nortyphasterol + reduced [NADPH--hemoprotein reductase] <=> H2O + H+ + 6alpha-hydroxy-28-nortyphasterol + oxidized [NADPH--hemoprotein reductase] (rxn56865)
Consumed in:
- O2 + 6alpha-hydroxy-28-nortyphasterol + reduced [NADPH--hemoprotein reductase] <=> 2 H2O + H+ + 28-nortyphasterol + oxidized [NADPH--hemoprotein reductase] (rxn56866)